Reaction class: C1c-C5a:*-*:C6a+C6a+O1a-C6a+C6a+O5a
KEGG reaction class RC00820 (atom-type changes at the reaction centre, the different atoms and the matched atoms)

## Substrate-product pairs
* Oxomalonate / Hydroxymalonate

## Reactions
* Hydroxymalonate + NAD+ <=> Oxomalonate + NADH + H+ (R02969)
